# Bleomycin sulfate (JP19/USP)
KEGG drug D02177
Also called: Blenoxane (TN)

[Properties]
  Formula: C50H71N16O21S2R. xH2SO4

[Efficacy]
  Antibiotic, Antineoplastic

[Diseases]
  Squamous cell carcinoma
  Hodgkin's disease
  Non-Hodgkin's lymphoma
  Testicular carcinoma
  Choriocarcinoma

[Targets]
  DNA

[Classification]
  Anatomical Therapeutic Chemical (ATC) classification > L ANTINEOPLASTIC AND IMMUNOMODULATING AGENTS > L01 ANTINEOPLASTIC AGENTS > L01D CYTOTOXIC ANTIBIOTICS AND RELATED SUBSTANCES > L01DC Other cytotoxic antibiotics > L01DC01 Bleomycin
  USP drug classification > Antineoplastics > Antineoplastics, Other > Antineoplastics, Miscellaneous > Bleomycin
  Therapeutic category of drugs in Japan > 4  Agents affecting cellular function > 42  Antineoplastics > 423  Antibiotics > 4234  Bleomycins
  Drugs listed in the Japanese Pharmacopoeia > Chemicals

[Comment]
  Mixture of basic cytotoxic glycopeptide, sulfate salt of Bleomycin
  DNA synthesis inhibitor
  Therapeutic category: 4234
  ATC code: L01DC01
  Chemical structure group: DG00705
  Product (DG00705): D02177<JP/US> D03229<JP>

[Cross-references]
  CAS: 9041-93-4
  PubChem: 7849238
  ChEBI: 34582
  J-GLOBAL: J2.200.722J
